Organism: Homo sapiens

Receptors in cell-cell communication lists:
CD47 (Leukocyte surface antigen CD47): listed by CellChatDB v2, CellPhoneDB (via LIANA), ConnectomeDB2025, LIANA consensus, NicheNet v2, OmniPath ligrecextra, connectomeDB2020; SIRP signalling; cell-cell contact; plasma membrane ligand; PMID 15294972
PTPRD (Receptor-type tyrosine-protein phosphatase delta): listed by NicheNet v2

Ligand: SIRPG
Protein name: Signal-regulatory protein gamma